Glyoxylic acid overcomes 1-MCP-induced blockage of fruit ripening in Pyrus communis L. var. ‘D’Anjou’
Glyoxylic acid overcomes 1-MCP-induced blockage of fruit ripening in Pyrus communis L. var. ‘D’Anjou’. Seanna L. Hewitt, et al. Sci Rep. 2020;10:7084. PMC7184741, Figure 6

Proposed model for glyoxylic acid (GLA) as a metabolic hub connecting ripening associated pathways in the peroxisome (glyoxylate cycle and fatty acid β-oxidation), mitochondria (tricarboxylic acid (TCA) cycle and cytochrome c (CYTc) pathway), cytoplasm (methionine cycle and ethylene biosynthesis), and endoplasmic reticulum (ethylene perception and signaling). (1) Putative sites for direct activation of alternative oxidase (AOX) are indicated by the red dashed arrows. 1A-Glyoxylate has previously been shown to activate AOX activity in Arabidopsis directly, and GLA is hypothesized to elicit similar AOX activation in other systems, indicated by a red dashed arrow. 1B-Addition of GLA increases pools of metabolic intermediates in the glyoxylate cycle, resulting in increased flux through the cycle. (2) Production of malate and its subsequent conversion to oxaloacetate (OAA), perpetuates the glyoxylate cycle, producing intermediates shared by the TCA cycle, including those which can be shuttled between intracellular compartments (e.g., citrate). Thus, GLA leads to increased flux through both glyoxylate and TCA cycles. (3) The oxidative decarboxylations of isocitrate and α-ketoglutarate in the TCA cycle result in the transfer of high-energy electrons to NADH, which is transported to the mitochondrial CYTc pathway. (4) Conversion of succinate to fumarate in the TCA cycle results in the transfer of additional high energy electrons to complex II of the CYTc pathway. (5) The resulting increased flux of electrons necessitates the activation of AOX to prevent CYTc over reduction. (6) In addition to respiratory activation, the TCA and glyoxylate cycles share the common intermediate OAA, which can be converted to aspartate and subsequently to the precursors of methionine. (7) Methionine, a precursor for ethylene biosynthesis, is converted to S-adenosyl-L-methionine (SAM). From SAM, methionine is either (8) recycled via the Yang cycle, or (9) converted directly into ethylene. (10) Ethylene binds to endoplasmic reticulum (ER) bound receptors (ETRs), initiating the ethylene signal cascade and downstream ripening-associated responses.

Text mining of the figure suggests these Homo sapiens genes: FAS, GLA, MTR
